EC 2.3.2.11: alanylphosphatidylglycerol synthase (BRENDA)
Reaction: L-alanyl-tRNAAla + phosphatidylglycerol = tRNAAla + 3-O-L-alanyl-1-O-phosphatidylglycerol
Class: Transferases > Acyltransferases > Aminoacyltransferases
Synonyms: A-PG synthase, A-PGS, Ala-PG synthase, alanyl phosphatidylglycerol synthetase, alanyl-phosphatidylglycerol synthase, alanylphosphatidylglycerol synthase, Cg1103 protein, MprF1, O-alanylphosphatidylglycerol synthase, synthase, O-alanylphosphatidylglycerol

Protein:
- Clostridium welchii, Pseudomonas aeruginosa, Clostridium perfringens, Corynebacterium glutamicum [Gould 1968, Roy 2009, Klein 2009, Slavetinsky 2012, Arendt 2012, Hebecker 2011, Smith 2015]
- PA0920 (Q9I537); Pseudomonas aeruginosa [Hebecker 2015]

Natural substrates and products:
- although the enzyme protein Cg1103 is unable to synthesize 3-O-L-alanyl-1-O-phosphatidylglycerol in vitro or in vivo, 3-O-L-alanyl-1-O-phosphatidylglycerol synthesis can be reconstituted by coexpression of enzyme protein Cg1103 with PesT, a conserved putative esterase; Corynebacterium glutamicum [Smith 2015]
- L-alanyl-tRNAAla + phosphatidylglycerol -> tRNAAla + 3-O-L-alanyl-1-O-phosphatidylglycerol; Pseudomonas aeruginosa [Roy 2009, Klein 2009, Hebecker 2015]

Substrates and products:
- 1,2-diplamitoyl-sn-glycero-3-phospho(ethylene glycol), microhelix F, N-acetylalanyl-alanyl-tRNA, lactyl-alanyl-tRNA and phenylalanyl-alanyl-tRNA are no substrates; Pseudomonas aeruginosa [Hebecker 2011]
- no substrates are N-acetylalanyl-tRNA, lactyl-tRNA, alanyl-tRNACys and phenylalanyl-tRNAAla; Clostridium welchii [Gould 1968]
- L-alanyl-tRNA + 1,2-dicaproyl-sn-glycero-3-phospho-(1'-rac-glycerol) -> ? (20% activity compared to phosphatidylglycerol); Pseudomonas aeruginosa [Hebecker 2011]
- L-alanyl-tRNA + 1,2-diphytanoyl-sn-glycero-3-phospho-(1'-rac-glycerol) -> ?; Pseudomonas aeruginosa [Arendt 2012]
- L-alanyl-tRNA + 1,2-diphytanoyl-sn-glycero-3-phospho-(1'-rac-glycerol) -> ? (100% activity compared to phosphatidylglycerol); Pseudomonas aeruginosa [Hebecker 2011]
- L-alanyl-tRNA + 1-oleoyl-2-hydroxy-sn-glycero-3-phospho-(1'-rac-glycerol) -> ? (20% activity compared to phosphatidylglycerol); Pseudomonas aeruginosa [Hebecker 2011]
- L-alanyl-tRNAAla + phosphatidylglycerol -> tRNAAla + 3-O-L-alanyl-1-O-phosphatidylglycerol; Pseudomonas aeruginosa [Arendt 2012]
- L-alanyl-tRNAAla + phosphatidylglycerol -> tRNAAla + 3-O-L-alanyl-1-O-phosphatidylglycerol (100% activity); Pseudomonas aeruginosa [Hebecker 2011]
- L-alanyl-tRNAAla + phosphatidylglycerol -> tRNAAla + 3-O-L-alanyl-1-O-phosphatidylglycerol (other L-alanyl-tRNAs than L-alanyl-tRNAAla are no substrates); Clostridium welchii [Gould 1968]
- microhelix A + phosphatidylglycerol -> ? (90% activity compared to L-alanyl-tRNA); Pseudomonas aeruginosa [Hebecker 2011]
- microhelix B + phosphatidylglycerol -> ? (40% activity compared to L-alanyl-tRNA); Pseudomonas aeruginosa [Hebecker 2011]
- microhelix C + phosphatidylglycerol -> ?; Pseudomonas aeruginosa [Hebecker 2011]
- microhelix D + phosphatidylglycerol -> ?; Pseudomonas aeruginosa [Hebecker 2011]
- microhelix E + phosphatidylglycerol -> ? (90% activity compared to L-alanyl-tRNA); Pseudomonas aeruginosa [Hebecker 2011]

Metals and ions:
- enzyme catalysis is not dependent on metal ions; Pseudomonas aeruginosa [Hebecker 2011]

Inhibitors (-):
- in the presence of up to 20 mM EDTA or up to 5 mM 1,10-phenanthroline no significant inactivation is observed; Pseudomonas aeruginosa [Hebecker 2011]
- 1,10-phenanthroline (20% residual activity at 20 mM); Pseudomonas aeruginosa [Hebecker 2011]

Function:
- physiological function (MprF1-mediated alanyl-phosphatidylglycerol production in Staphylococcus aureus does not affect susceptibility to gallidermin and nisin and leads to only a minor decrease in daptomycin susceptibility. Coexpression of the enzyme with flippase domains of lysyl-phosphatidylglycerol synthesizing MprF proteins leads to a wild type level of daptomycin susceptibility); Clostridium perfringens [Slavetinsky 2012]

Expression:
- up-regulated (gene expression is found significantly up-regulated under acidic conditions); Pseudomonas aeruginosa [Klein 2009]

Localisation:
- cytoplasmic membrane; Pseudomonas aeruginosa [Roy 2009]
- inner membrane; Pseudomonas aeruginosa [Klein 2009]
- membrane; Clostridium welchii [Gould 1968]
- membrane (a transmembrane protein which is located in the inner membrane); Pseudomonas aeruginosa [Hebecker 2011]

Variants:
- D579A (the mutant shows decreased activity (3%) compared to the wild type enzyme); Pseudomonas aeruginosa [Hebecker 2011]
- D579N (the mutant shows decreased activity (5%) compared to the wild type enzyme); Pseudomonas aeruginosa [Hebecker 2011]
- D710A (the mutant has 26% of wild type activity); Pseudomonas aeruginosa [Hebecker 2011]
- D710N (the mutant has 30% of wild type activity); Pseudomonas aeruginosa [Hebecker 2011]
- D765A (inactive); Pseudomonas aeruginosa [Hebecker 2011]
- D765N (inactive); Pseudomonas aeruginosa [Hebecker 2011]
- E657D (the mutant shows decreased activity (4%) compared to the wild type enzyme); Pseudomonas aeruginosa [Hebecker 2011]
- E657Q (the mutant has 21% of wild type activity); Pseudomonas aeruginosa [Hebecker 2011]
- E658D (the mutant has 28% of wild type activity); Pseudomonas aeruginosa [Hebecker 2011]
- E658Q (the mutant has 19% of wild type activity); Pseudomonas aeruginosa [Hebecker 2011]
- E720Q (the mutant has 10% of wild type activity); Pseudomonas aeruginosa [Hebecker 2011]
- K580Q (inactive); Pseudomonas aeruginosa [Hebecker 2011]
- K580S (inactive); Pseudomonas aeruginosa [Hebecker 2011]
- K654Q (the mutant has 65% of wild type activity); Pseudomonas aeruginosa [Hebecker 2011]
- K654S (the mutant has 46% of wild type activity); Pseudomonas aeruginosa [Hebecker 2011]
- K840Q (inactive); Pseudomonas aeruginosa [Hebecker 2011]
- K840S (inactive); Pseudomonas aeruginosa [Hebecker 2011]
- K842Q (the mutant has wild type activity); Pseudomonas aeruginosa [Hebecker 2011]
- K842S (the mutant has 50% of wild type activity); Pseudomonas aeruginosa [Hebecker 2011]
- M778A (the mutant has 50% of wild type activity); Pseudomonas aeruginosa [Hebecker 2011]
- R768Q (inactive); Pseudomonas aeruginosa [Hebecker 2011]
- R768S (inactive); Pseudomonas aeruginosa [Hebecker 2011]
- R837Q (the mutant has wild type activity); Pseudomonas aeruginosa [Hebecker 2011]
- R837S (the mutant has 65% of wild type activity); Pseudomonas aeruginosa [Hebecker 2011]
- S709A (the mutant has 5% of wild type activity); Pseudomonas aeruginosa [Hebecker 2011]
- S709N (the mutant has 17% of wild type activity); Pseudomonas aeruginosa [Hebecker 2011]
- S724A (the mutant shows decreased activity (7%) compared to the wild type enzyme); Pseudomonas aeruginosa [Hebecker 2011]
- S724N (inactive); Pseudomonas aeruginosa [Hebecker 2011]
- S763A (the mutant has 23% of wild type activity); Pseudomonas aeruginosa [Hebecker 2011]
- S763N (the mutant has 11% of wild type activity); Pseudomonas aeruginosa [Hebecker 2011]
- Y635A (inactive); Pseudomonas aeruginosa [Hebecker 2011]
- Y732A (the mutant shows decreased activity (3%) compared to the wild type enzyme); Pseudomonas aeruginosa [Hebecker 2011]
- Y831A (inactive); Pseudomonas aeruginosa [Hebecker 2011]

Subunits:
- monomer (1 * 38000, SDS-PAGE); Pseudomonas aeruginosa [Hebecker 2011]
- monomer (1 * 38720, calculated from amino acid sequence); Pseudomonas aeruginosa [Hebecker 2011]

Molecular weight:
- 34000 Da (gel filtration); Pseudomonas aeruginosa [Hebecker 2011]
- 38000 Da (1 * 38000, SDS-PAGE); Pseudomonas aeruginosa [Hebecker 2011]
- 38720 Da (1 * 38720, calculated from amino acid sequence); Pseudomonas aeruginosa [Hebecker 2011]
- 84000 Da (determined by SDS-PAGE); Pseudomonas aeruginosa [Klein 2009]

pH optimum:
- 5.7; Clostridium welchii [Gould 1968]
- 7.8 (in vivo activity assay); Pseudomonas aeruginosa [Klein 2009]

Temperature optimum:
- 30 °C (assay at); Clostridium welchii [Gould 1968]
- 35 °C (in vitro activity assay); Pseudomonas aeruginosa [Klein 2009]
- 35 °C (in vivo activity assay); Pseudomonas aeruginosa [Klein 2009]

Stability:
- glycerol stabilizes during storage; Clostridium welchii [Gould 1968]

Storage:
- -20°C, 3 weeks, 10 mM Tris/HCl, pH 8.0, 10 mM 2-mercaptoethanol, 30% glycerol; Clostridium welchii [Gould 1968]
- -60°C, several months; Clostridium welchii [Gould 1968]

Crystal structure:
- catalytic domain, hanging drop vapor diffusion method, using 7.5 mM CoCl2, 85 mM Mes (pH 5.7), 1.53 M (NH4)2SO4, and 15% (v/v) glycerol or 85 mM Na-acetate (pH 6.37), 1.6 M (NH4)2SO4, and 20% (v/v) glycerol; Pseudomonas aeruginosa [Hebecker 2015]

Cloning:
- enzymatically active residues 543-881 N-terminally fused to glutathione S-transferase are expressed in Escherichia coli BL21(lambdaDE3) cells; Pseudomonas aeruginosa [Hebecker 2011]
- expressed in a mprF deletion mutant of Staphylococcus aureus; Clostridium perfringens [Slavetinsky 2012]
- expressed in Escherichia coli BL21(DE3) cells; Pseudomonas aeruginosa [Hebecker 2015]
- into the vectors pET22b+, pUCP20T, pBAD-His-A, pBADmyc-His-A; Pseudomonas aeruginosa [Klein 2009]

Purification:
- from Escherichia coli membranes, a discontinuous sucrose gradient centrifugation is performed, further purified using chelating sepharose, which is loaded with nickel ions; Pseudomonas aeruginosa [Klein 2009]
- glutathione Sepharose column chromatography; Pseudomonas aeruginosa [Hebecker 2011, Hebecker 2015]

Names used:
- A-PG synthase; Pseudomonas aeruginosa [Klein 2009, Arendt 2012]
- A-PGS; Pseudomonas aeruginosa [Klein 2009, Arendt 2012, Hebecker 2011, Hebecker 2015]
- Ala-PG synthase; Pseudomonas aeruginosa, Clostridium perfringens [Roy 2009, Slavetinsky 2012]
- alanyl-phosphatidylglycerol synthase; Pseudomonas aeruginosa [Arendt 2012, Hebecker 2011, Hebecker 2015]
- alanylphosphatidylglycerol synthase; Pseudomonas aeruginosa [Roy 2009, Klein 2009]
- Cg1103 protein; Corynebacterium glutamicum [Smith 2015]
- MprF1; Clostridium perfringens [Slavetinsky 2012]

References:
[Gould 1968] Gould, R.M.; Thornton, M.P.; Liepkalns, V.; Lennarz, W.J. Participation of aminoacyl transfer ribonucleic acid in aminoacyl phosphatidylglycerol synthesis. II. Specificity of alanyl phosphatidylglycerol synthetase (1968), J. Biol. Chem., 243, 3096-3104.
[Roy 2009] Roy, H.; Dare, K.; Ibba, M. Adaptation of the bacterial membrane to changing environments using aminoacylated phospholipids: MicroCommentary (2009), Mol. Microbiol., 71, 547-550.
[Klein 2009] Klein, S.; Lorenzo, C.; Hoffmann, S.; Walther, J.; Storbeck, S.; Piekarski, T.; Tindall, B.; Wray, V.; Nimtz, M.; Moser, J. Adaptation of Pseudomonas aeruginosa to various conditions includes tRNA-dependent formation of alanyl-phosphatidylglycerol (2009), Mol. Microbiol., 71, 551-565.
[Slavetinsky 2012] Slavetinsky, C.J.; Peschel, A.; Ernst, C.M. Alanyl-phosphatidylglycerol and lysyl-phosphatidylglycerol are translocated by the same MprF flippases and have similar capacities to protect against the antibiotic daptomycin in Staphylococcus aureus (2012), Antimicrob. Agents Chemother., 56, 3492-3497.
[Arendt 2012] Arendt, W.; Hebecker, S.; Jaeger, S.; Nimtz, M.; Moser, J. Resistance phenotypes mediated by aminoacyl-phosphatidylglycerol synthases (2012), J. Bacteriol., 194, 1401-1416.
[Hebecker 2011] Hebecker, S.; Arendt, W.; Heinemann, I.U.; Tiefenau, J.H.; Nimtz, M.; Rohde, M.; Soell, D.; Moser, J. Alanyl-phosphatidylglycerol synthase: mechanism of substrate recognition during tRNA-dependent lipid modification in Pseudomonas aeruginosa (2011), Mol. Microbiol., 80, 935-950.
[Smith 2015] Smith, A.; Harrison, J.; Grube, C.; Sheppe, A.; Sahara, N.; Ishii, R.; Nureki, O.; Roy, H. tRNA-dependent alanylation of diacylglycerol and phosphatidylglycerol in Corynebacterium glutamicum (2015), Mol. Microbiol., 98, 681-693.
[Hebecker 2015] Hebecker, S.; Krausze, J.; Hasenkampf, T.; Schneider, J.; Groenewold, M.; Reichelt, J.; Jahn, D.; Heinz, D.W.; Moser, J. Structures of two bacterial resistance factors mediating tRNA-dependent aminoacylation of phosphatidylglycerol with lysine or alanine (2015), Proc. Natl. Acad. Sci. USA, 112, 10691-10696.